Reaction: UDP-alpha-D-galacturonate (MNXM1092) + H(+) (MNXM1) = UDP-beta-L-arabinopyranose (MNXM1108369) + CO2 (MNXM13)
Mass and charge balanced.
Compounds:
- UDP-alpha-D-galacturonate (MNXM1092; chebi:57635), C15H19N2O18P2, charge -3, SMILES O=C1C=CN([C@@H]2O[C@H](COP(=O)([O-])OP(=O)([O-])O[C@H]3O[C@H](C(=O)[O-])[C@H](O)[C@H](O)[C@H]3O)[C@@H](O)[C@H]2O)C(=O)N1
- H(+) (MNXM1; mnx:PROTON), H, charge 1, SMILES [H+]
- UDP-beta-L-arabinopyranose (MNXM1108369; chebi:61457), C14H20N2O16P2, charge -2, SMILES O=C1C=CN([C@@H]2O[C@H](COP(=O)([O-])OP(=O)([O-])O[C@H]3OC[C@H](O)[C@H](O)[C@H]3O)[C@@H](O)[C@H]2O)C(=O)N1
- CO2 (MNXM13; chebi:16526), CO2, charge 0, SMILES O=C=O

The same reaction in each source database:
- KEGG: UDP-D-galacturonate <=> UDP-L-arabinose + CO2
- MetaCyc: UDP-alpha-D-galacturonate + H+ => UDP-beta-L-arabinopyranose + CO2
- Rhea: UDP-alpha-D-galacturonate + H(+) = UDP-beta-L-arabinopyranose + CO2
- ModelSEED: H+ + UDPgalacturonate = CO2 + UDP-L-arabinose
- ModelSEED: H+ + UDPgalacturonate = CO2 + UDP-L-ARABINOSE

Names: UDP-D-galacturonate carboxy-lyase; R02636; UDP-galacturonate decarboxylase; UDP-D-galacturonate carboxy-lyase (UDP-L-arabinose-forming); UDP-GALACTURONATE-DECARBOXYLASE-RXN.c; UDP-galacturonic acid decarboxylase; UDPGalUA carboxy lyase
EC numbers: 4.1.1.67 (UDP-galacturonate decarboxylase)
Source identifiers: KEGG R02636, MetaCyc UDP-GALACTURONATE-DECARBOXYLASE-RXN, Rhea 19725, ModelSEED rxn01910, ModelSEED rxn27407
MetaNetX MNXR151396
